alcohol dehydrogenase (nicotinoprotein)
Rhea reaction RHEA:33567

Enzyme classification: EC 1.1.99.36, alcohol dehydrogenase (nicotinoprotein)
Equation: ethanol + A = acetaldehyde + AH2
Left side:
- ethanol: CHEBI:16236; formula C2H6O, charge 0; SMILES CCO
- A [hydrogen acceptor]: CHEBI:13193; formula R, charge 0; SMILES *
Right side:
- acetaldehyde: CHEBI:15343; formula C2H4O, charge 0; SMILES CC=O
- AH2 [hydrogen donor]: CHEBI:17499; formula H2R, charge 0; SMILES [H]*[H]
Reaction SMILES (left to right): CCO.*>>[H]C(C)=O.[H]*[H]
Status: approved, chemically balanced.
Gene Ontology function: GO:0047645 alkan-1-ol dehydrogenase (acceptor) activity
Cross-references: MetaCyc RXN-11454
Specific form of: a primary alcohol + A = an aldehyde + AH2 (RHEA:14685)
General form of 2 reaction(s):
- ethanol + NAD(+) = acetaldehyde + NADH + H(+) (RHEA:25290)
- N,N-dimethyl-4-nitrosoaniline + ethanol = 4-(hydroxylamino)-N,N-dimethylaniline + acetaldehyde (RHEA:27538)

Enzymes curated in Swiss-Prot (3 proteins, 3 organisms):
- Amycolatopsis methanolica: NDMA-dependent alcohol dehydrogenase (P80175; experimental; PMID:8385013)
- Pseudomonas putida (Arthrobacter siderocapsulatus): qedA, Quinoprotein ethanol dehydrogenase (A8R3S4; experimental; PMID:7730276)
- Rhodococcus erythropolis (Arthrobacter picolinophilus): NDMA-dependent alcohol dehydrogenase (P81747; experimental; PMID:10784035)

Literature: PMID:14690248, PMID:8385013
